Gamma-glutamylcyclotransferase (Gamma-glutamyl cyclotransferase, Ggct, UniProt D3ZPV8)

Organism: not recorded
Copies in the complex: 2

Reactions catalysed
γ-Glutamylcysteine => L-Cysteine + Pyroglutamic acid
(5-L-Glutamyl)-L-amino acid  => Pyroglutamic acid + L-amino acid